NagR regulon
Bacillus clausii KSM-K16, RegPrecise 3

Biological process: N-acetylglucosamine utilization
Effector: N-acetylglucosamine-6-phosphate
Regulator family: GntR/Others
Regulator locus tag: ABC1488
Regulog: NagR - Bacillales
Regulator type: Transcription factor
Regulation mode: repressor
Size: 2 genes in 1 operons
Method: comparative genomics reconstruction; positions are relative to the first gene's start codon

Regulated operons:
Operon nagA-nagB
  Site: TAATTGGTATAGACAACTAA at -79 (score 6.5)
  nagA (ABC1489): N-acetylglucosamine-6-phosphate deacetylase (EC 3.5.1.25)
  nagB (ABC1490): Glucosamine-6-phosphate deaminase (EC 3.5.99.6)
